H16_A0970 regulon
Ralstonia eutropha JMP134, RegPrecise 3

Regulator family: GntR/MocR
Regulator locus tag: Reut_A2460
Regulog: H16_A0970 - Ralstonia
Regulator type: Transcription factor
Size: 2 genes in 2 operons
Method: comparative genomics reconstruction; positions are relative to the first gene's start codon

Regulated operons:
- H16_A0970. Site: ACAGCCACAACAGA-(11)-ACCGGAACAGTGCA-(8)-CTGTCTGTTACGAT-(11)-CCGTCTGTATCTGT at -118 (score 15.6). Genes: H16_A0970 (Reut_A2460): Transcriptional regulator, GntR family.
- h16_A0972. Site: ACAGATACAGACGG-(11)-ATCGTAACAGACAG-(8)-TGCACTGTTCCGGT-(11)-TCTGTTGTGGCTGT at -631 (score 20.5). Genes: h16_A0972 (Reut_A2459): putative FAD dependent oxidoreductase.
